Interaction networks of DMCs according to severe features of PE
Epigenome-wide DNA methylation profiling of preeclamptic placenta according to severe features. Ji Hyae Lim, et al. Clin Epigenetics. 2020;12:128. PMC7444072, Fig. 5

Interaction networks of DMCs according to severe features of PE. The list of the genes identified was subjected to STRING (v. 11.0) analysis to reveal functional interactions. Each node represents a protein, and each edge represents an interaction. Thicker lines represent stronger associations. Red letters and blue letters present hypermethylated and hypomethylated genes, respectively, in PE, compared to PE with severe features. Purple and orange circles represent genes that are related to disease susceptibility and IFNγ-mediated signaling pathway, respectively. Red circles represent TICAM2 and ZNF417 containing DMCs specific to severe features of PE

Automatic matches of the figure's words to Homo sapiens gene names (unchecked): ATIC, LRGUK, STK32A, RPL17, UBD, DLGAP2, KSR2, DPYS, PCOLCE2, LSAMP, GAST, HLA-F, ZIC4, TRIM26, CNTNAP2, PTPRN2, PTPRT, HLA-DPB1, DROSHA, EBF3, BCL11A, INS-IGF2, STK3, NFASC, NUMB, VCAN, IGF2, RXRA, WNT2, SPP2, ADGRB3, NFIC, CCDC6, FGFR3, ROBO2, BANP, MLKL, KRT19, BEND7, ZBTB46, TICAM2
